WASIR2 (Homo sapiens): relations recorded in Comparative Toxicogenomics Database
Gene-to-gene relations here were derived automatically, often by joining two papers through a shared chemical. They need not mean that one gene acts on the other.

WASIR2 has its expression controlled by NOG [PMID 27188386].
WASIR2 is affected by S-(1,2-dichlorovinyl)-L-cysteine [PMID 35811015]; bisphenol A [PMID 31715268]; dorsomorphin [PMID 27188386]; entinostat [PMID 27188386]; lipopolysaccharide [PMID 35811015]; perfluorooctanoic acid [PMID 32588087]; valproic acid [PMID 24935251, 26272509, 27188386].